shv
Organism: Drosophila melanogaster
Protein name: DnaJ homolog shv

Receptors in cell-cell communication lists:
1. mys (Integrin beta-PS): listed by FlyPhoneDB, FlyPhoneDB2; other; high rank; annotation